Organism: Homo sapiens

Regulation collected from pathway and interaction resources:
SRC (Proto-oncogene tyrosine-protein kinase Src) activates [this gene product] [BioGRID, Cui2007, HINT, HPRD, Lit-BM-17, PhosphoPoint, SIGNOR, SPIKE, Wang; PMID 1374686, 9038356, 10467411, 10635328, 15190072, 1545818, 22745667, 7537265, 8766817, 11960376, 16169070, 18606683, 15039213, 16713569, 7516469]
GRB2 (Growth factor receptor-bound protein 2) activates [this gene product] [Cui2007, HINT, HPRD, IntAct, Lit-BM-17, SPIKE, Wang; PMID 10467411, 11278465, 21706016, 7537265, 9045636, 9872323, 12112020, 7799925, 8576157, 20936779, 21988832, 11960376, 16713569]
FYN (Tyrosine-protein kinase Fyn) activates [this gene product] [CancerCellMap, Cui2007, DOMINO, HINT, HPRD, IntAct, Lit-BM-17, PhosphoPoint, SIGNOR, SPIKE, Wang; PMID 14647465, 7516469, 11960376, 15190072, 16888650, 22641034, 9045636, 31413325, 22745667, 17371836, 16713569]
LCK (Tyrosine-protein kinase Lck) acts on [this gene product] [BioGRID, DOMINO, HINT, HPRD, IntAct, PhosphoPoint, SPIKE; PMID 16274251, 11278465, 16107303, 16888650, 7852312, 9045636, 17145710]
HCK (Tyrosine-protein kinase HCK) acts on [this gene product] [DOMINO, HINT, HPRD, IntAct, Lit-BM-17, PhosphoPoint, SPIKE; PMID 11278465, 12029088, 22641034, 22745667, 17141806, 17145710]
HNRNPK (Heterogeneous nuclear ribonucleoprotein K) inhibits [this gene product] [HINT, HPRD, IntAct, Lit-BM-17, SPIKE, Wang; PMID 12370808, 21988832, 22365833, 31413325, 16713569]
LYN (Tyrosine-protein kinase Lyn) acts on [this gene product] [DOMINO, HINT, HPRD, IntAct, Lit-BM-17, PhosphoPoint, SPIKE; PMID 7516469, 15190072, 22745667, 9045636, 17145710]
PRMT1 (Protein arginine N-methyltransferase 1) activates [this gene product] [Cui2007, HINT, HPRD, HPRD-phos, SPIKE, Wang, dbPTM; PMID 12529443, 17264152, 15782174, 10748127, 16713569]
MAPK1 (Mitogen-activated protein kinase 1) activates [this gene product] [Cui2007, HPRD, HPRD-phos, PhosphoPoint, PhosphoSite, SIGNOR, Wang, iPTMnet, phosphoELM; PMID 12478298, 18691976, 19664995, 20068231]
PTK6 (Protein-tyrosine kinase 6) activates [this gene product] [HPRD, HPRD-phos, PhosphoPoint, PhosphoSite, SIGNOR, SPIKE, SignaLink3, Sparser, Wang, dbPTM, iPTMnet; PMID 16179349, 10913193, 22124844, 23331499]
ITK (Tyrosine-protein kinase ITK/TSK) acts on [this gene product] [HINT, HPRD, PhosphoPoint; PMID 12163161, 8810341, 8985255]
INSR (Insulin receptor) activates [this gene product] [HPRD, PhosphoPoint, SIGNOR, Wang; PMID 10437794, 11604231]
MAPK14 (Mitogen-activated protein kinase 14) acts on [this gene product] [HPRD, NetworKIN, PhosphoNetworks, PhosphoSite, iPTMnet, phosphoELM; PMID 12478298, 17570479]
BANP (Protein BANP) inhibits [this gene product] [SIGNOR; PMID 26080397]
BTK (Tyrosine-protein kinase BTK) acts on [this gene product] [BioGRID, HPRD, PhosphoPoint; PMID 9201297]
CDK1 (Cyclin-dependent kinase 1) activates [this gene product] [HPRD, HPRD-phos, PhosphoPoint, PhosphoSite, SIGNOR, Wang, iPTMnet, phosphoELM; PMID 9315091]
CHUK (Inhibitor of nuclear factor kappa-B kinase subunit alpha) activates [this gene product] [SIGNOR; PMID 23715268]
JAK3 (Tyrosine-protein kinase JAK3) acts on [this gene product] [HPRD, PhosphoPoint, SPIKE, Wang; PMID 9045636]
Signalling regulators without a cited paper, each activates [this gene product]: ARAF, CDK4, CLK2, PAK4, PRKCQ, STK17A, WEE1 [PhosphoNetworks, Wang]; BAG4 [Cui2007, Wang]; BLK, FGFR2, FGR, MAPK3 [Wang]
AR (Androgen receptor) induces transcription of [this gene product] [ExTRI, HTRIdb; PMID 18273831, 20610535]
E2F4 (Transcription factor E2F4) induces transcription of [this gene product] [DoRothEA-A, PAZAR, RegNetwork, TRED, DoRothEA confidence A; PMID 21247883]
TRIM28 (Transcription intermediary factor 1-beta) regulates transcription of [this gene product] [PAZAR; PMID 17542650]
Methylation at Arg45 by PRMT1 [HPRD, dbPTM; PMID 12529443]
Methylation at Arg52 by PRMT1 [HPRD; PMID 12529443]
Phosphorylation at Ser58 by MAPK1 [HPRD, KEA, PhosphoSite, SIGNOR, phosphoELM; PMID 12478298, 18691976, 19664995, 20068231]; MAPK14 [HPRD, KEA, PhosphoNetworks, PhosphoSite, phosphoELM; PMID 12478298]
Phosphorylation at Thr72 by MAPK1 [SIGNOR; PMID 12478298]
Phosphorylation at Thr84 by MAPK14 [HPRD, KEA, PhosphoNetworks, PhosphoSite, phosphoELM; PMID 12478298, 17570479]; MAPK1 [HPRD, KEA, PhosphoSite, SIGNOR, phosphoELM; PMID 12478298]
Methylation at Arg291 by PRMT1 [dbPTM; PMID 15782174]
Methylation at Arg304 by PRMT1 [HPRD, dbPTM; PMID 12529443]
Methylation at Arg310 by PRMT1 [HPRD, dbPTM; PMID 12529443]
Methylation at Arg315 by PRMT1 [HPRD, dbPTM; PMID 12529443]
Phosphorylation at Thr317 by CDK1 [HPRD, KEA, PhosphoSite, SIGNOR, phosphoELM; PMID 9315091]
Methylation at Arg320 by PRMT1 [HPRD, dbPTM; PMID 12529443]
Methylation at Arg325 by PRMT1 [HPRD, dbPTM; PMID 12529443, 15782174]
Methylation at Arg331 by PRMT1 [dbPTM; PMID 15782174]
Methylation at Arg340 by PRMT1 [dbPTM; PMID 15782174]
Methylation at Arg346 by PRMT1 [dbPTM; PMID 15782174]
Phosphorylation at Tyr435 by PTK6 [HPRD, KEA, PhosphoSite, SIGNOR, dbPTM; PMID 16179349]
Phosphorylation at Tyr440 by PTK6 [HPRD, KEA, PhosphoSite, SIGNOR, Sparser; PMID 16179349, 22124844]
Phosphorylation at Tyr443 by PTK6 [HPRD, KEA, PhosphoSite, SIGNOR; PMID 16179349]
Binding partners, no direction known: APC [DIP, HINT, IntAct; PMID 22000517, 31413325]; CBL [HPRD, SPIKE, Wang; PMID 9045636, 17145710]; CD2BP2 [DOMINO, SPIKE; PMID 15105431]; CRK [HINT, SPIKE; PMID 11278465, 1545818, 7537265, 17145710]; DHX9 [HINT, HPRD, Lit-BM-17; PMID 10951562, 35271311, 22365833]; EMG1 [HPRD, SPIKE; PMID 16169070, 17145710]; FNBP4 [DOMINO, HPRD, SPIKE; PMID 10748127]; GAS7 [DOMINO, HINT, SPIKE; PMID 16055720, 26766589]; GRAP [HPRD, NetPath; PMID 8995379]; HNRNPA1 [HINT, IntAct; PMID 17371836, 17548472, 20186123, 24514149, 26496610]; [this gene product] [BioGRID, HINT, HPRD, IntAct, Lit-BM-17; PMID 9315629, 16474851, 20186123, 20610388, 24514149, 36560896, 11437596, 22365833, 31413325]; KHDRBS3 [HINT, HPRD, IntAct; PMID 10749975, 16474851, 33961781, 22365833, 31413325]; NCK1 [HINT, HPRD, Lit-BM-17; PMID 9010224, 9362449, 10805734, 22745667]; NOTCH1 [Cui2007, Wang]; PIK3R1 [HINT, HPRD, Lit-BM-17, NetPath, SPIKE, Wang; PMID 10437794, 10467411, 11604231, 22745667, 7537265, 8175658, 11748924, 16713569, 9045636]; PLCG1 [CancerCellMap, Cui2007, HINT, HPRD, IntAct, SPIKE, Wang; PMID 14647465, 10467411, 7537265, 9045636, 7799925, 9743338, 31413325, 16713569]; PTPN6 [HPRD, SPIKE, Wang; PMID 9045636, 17145710]; RASA1 [Cui2007, HINT, HPRD, SPIKE, Wang; PMID 11604231, 1385407, 1545818, 7537265, 16713569]; RBMX [HINT, IntAct; PMID 35271311, 21988832, 31413325]; SMAD2 [HPRD, SPIKE; PMID 15231748]; SMARCA2 [DIP, HPRD, SPIKE; PMID 16341228, 17145710]; STAT3 [HPRD, NetPath, SPIKE; PMID 11585385, 16713569]; STUB1 [HPRD, SPIKE; PMID 16169070]; TCF7L2 [Cui2007, Wang]; TUBB3 [HPRD, SPIKE; PMID 16169070, 17145710]; WBP4 [DOMINO, HINT, HPRD, IntAct, SPIKE; PMID 10748127, 16055720]; YES1 [HINT, Lit-BM-17; PMID 15190072, 22745667]; YTHDC1 [HPRD, Lit-BM-17; PMID 10564280]; ZBTB7A [IntAct, Lit-BM-17; PMID 24514149]

Intercellular roles and location: intracellular
NetPath pathways: Epidermal growth factor receptor (EGFR); Leptin; Prolactin; T Cell Receptor (TCR); Tumor necrosis factor (TNF) alpha
SignaLink pathways: Receptor tyrosine kinase

Target: KHDRBS1
Identifier: Q07666
Protein name: KH domain-containing, RNA-binding, signal transduction-associated protein 1